TREM2/PI3K/Akt/mTOR pathway drives central sensitization in VM rats
TREM2 contributes to central sensitization through PI3K/Akt/mTOR-mediated autophagic dysfunction in a rat model of vestibular migraine. Changman Zhang, et al. J Headache Pain. 2026;27(1). PMC13159375, F11

The TREM2/PI3K/Akt/mTOR pathway drives central sensitization in VM rats. NTG combined with rotational stimulation upregulates TREM2 expression, which consequently suppresses autophagic flux via activation of the PI3K/Akt/mTOR pathway. Autophagic dysfunction attenuates the negative regulation of the NLRP3 inflammasome, leading to the inflammasome’s hyperactivation and excessive IL-1β release, ultimately driving neuronal central sensitization in VM. Targeted inhibition of TREM2 (e.g., IA9) or autophagy activation via RAPA-mediated mTOR signaling blockade effectively blocks this pathological cascade and alleviates VM-related phenotypes

Text mining of the figure suggests these Homo sapiens genes: TREM2, MTOR, NLRP3
